MNXR172988: 15219

Reaction: (S)-lactate [side 1] + Na(+) [side 2] = (S)-lactate [side 2] + Na(+) [side 1]
Mass and charge balanced. Transport between compartments.
Compounds:
- (S)-lactate (MNXM1371363; chebi:16651), C3H5O3, charge -1, SMILES C[C@H](O)C(=O)[O-]
- Na(+) (MNXM27; chebi:29101), Na, charge 1, SMILES [Na+]

The same reaction in each source database:
- SABIO-RK 15219#2 (15219): Na+ [outside] + L-Lactate [inside] <=> Na+ [inside] + L-Lactate [outside]
